# 4,5:9,10-diseco-3-hydroxy-5,9,17-trioxoandrosta-1(10),2-diene-4-oate hydrolase ( (2Z,4Z)-2-hydroxyhexa-2,4-dienoate-forming)
KEGG reaction R09883

Equation:
3-Hydroxy-5,9,17-trioxo-4,5:9,10-disecoandrosta-1(10),2-dien-4-oate + H2O <=> 3-[(3aS,4S,7aS)-7a-Methyl-1,5-dioxo-octahydro-1H-inden-4-yl]propanoate + (2Z,4Z)-2-Hydroxyhexa-2,4-dienoate

Compounds:
H2O (C00001, H2O)
3-Hydroxy-5,9,17-trioxo-4,5:9,10-disecoandrosta-1(10),2-dien-4-oate (C04844, C19H24O6)
3-[(3aS,4S,7aS)-7a-Methyl-1,5-dioxo-octahydro-1H-inden-4-yl]propanoate (C20199, C13H18O4)
(2Z,4Z)-2-Hydroxyhexa-2,4-dienoate (C20240, C6H8O3)

Substrate-product pairs:
3-Hydroxy-5,9,17-trioxo-4,5:9,10-disecoandrosta-1(10),2-dien-4-oate / 3-[(3aS,4S,7aS)-7a-Methyl-1,5-dioxo-octahydro-1H-inden-4-yl]propanoate (RC02018)
3-Hydroxy-5,9,17-trioxo-4,5:9,10-disecoandrosta-1(10),2-dien-4-oate / (2Z,4Z)-2-Hydroxyhexa-2,4-dienoate (RC02740)

Pathways:
Steroid degradation (map00984)
Metabolic pathways (map01100)
Microbial metabolism in diverse environments (map01120)
Degradation of aromatic compounds (map01220)

Enzymes:
4,5:9,10-diseco-3-hydroxy-5,9,17-trioxoandrosta-1(10),2-diene-4-oate hydrolase (EC 3.7.1.17)

Orthologs:
4,5:9,10-diseco-3-hydroxy-5,9,17-trioxoandrosta-1(10),2-diene-4-oate hydrolase (hsaD, K16050)

Cross-references:
RHEA: 32038
